Fe(III)-phytosiderophore transport

Organisms with evidence: Zea mays, Hordeum vulgare, Oryza, Zea mays
Source: PlantCyc 17.0

Identifier: PWY-5937
Pathway class: Transport
References: PMID 11201743, 17707820, 16640594

Summary:
Strategy II plants release Fe3+ chelating siderophores belonging to the mugineate family. These phytosiderophores chelate Fe3+ and the resulting Fe(III)-PS complex is transported across the plasma membrane back into the plant by means of transporters [PMID 17707820]. As this mechanism is wide spread in graminaceous plants, it is well studied and the details of the phytosidephore biosynthesis is available and transporters that transfer the complex into the plants have been isolated and characterized in Zea mays, Hordeum vulgare and Oryza [PMID 11201743]. Though dicots do not use strategy II iron uptake, seven Zea mays homologous transporters have been identified from Arabidopsis, a plant which does not secret phytosiderophores. Probable explanation being that L-nicotianamine a precursor in the pathway is structurally similar to mugineate and 2'-deoxymugineate is ubiquitous in plants, L-nicotianamine also has the chelation function indicating a role involved in yet undiscovered iron chelation mechanisms in plants [PMID 16640594].

Reactions in order:
1. a siderophore-bound Fe(III) + H+ => a siderophore-bound Fe(III) + H+ (TRANS-RXN-172; transport across a membrane, sides not stored in this copy)
   enzyme: Fe(III)-phytosiderophore transporter [Hordeum vulgare], encoded by HvYS1; evidence: PMID 16640594. Note: A cDNA clone encoding a specific transporter for Fe(III)-PS was isolated from Hordeum vulgare. The cDNA was recombinantly expressed in Xenopus oocytes and shows strict specificty for the Fe(III)-PS-complex and transports only the metal-chelated complex.
   enzyme: Fe(III)-PS transporter [Zea mays], encoded by YS1; evidence: PMID 11201743. Note: Ac transposon tagging of YS1 gene enabled its molecular cloning.The cDNA clone encoding the YS1 transporter was isolated from iron-deficient maize plant. YS1 was recombinantly expressed in yeast mutant deficient in low and high affinity uptake of iron. In the presence a strong chelator the mutant yeast was able to grow on Fe-DMA indicating that YS1 is the transporter of Fe(III)_PS.

Genes (2): HvYS1, YS1
